Reaction: H(+) [side 1] + ADP [side 1] + 1-octadecanoyl-sn-glycero-3-phosphoethanolamine [side 2] + phosphate [side 1] = ATP [side 1] + 1-octadecanoyl-sn-glycero-3-phosphoethanolamine [side 1] + H2O [side 1]
Mass and charge balanced. Transport between compartments.
Compounds:
- H(+) (MNXM1; mnx:PROTON), H, charge 1, SMILES [H+]
- ADP (MNXM40333; chebi:456216), C10H12N5O10P2, charge -3, SMILES NC1=NC=NC2=C1N=CN2[C@@H]1O[C@H](COP(=O)([O-])OP(=O)([O-])[O-])[C@@H](O)[C@H]1O
- 1-octadecanoyl-sn-glycero-3-phosphoethanolamine (MNXM722840; chebi:75036), C23H48NO7P, charge 0, SMILES CCCCCCCCCCCCCCCCCC(=O)OC[C@@H](O)COP(=O)([O-])OCC[NH3+]
- phosphate (MNXM9; chebi:43474), HO4P, charge -2, SMILES [H]OP(=O)([O-])[O-]
- ATP (MNXM3; chebi:30616), C10H12N5O13P3, charge -4, SMILES NC1=NC=NC2=C1N=CN2[C@@H]1O[C@H](COP(=O)([O-])OP(=O)([O-])OP(=O)([O-])[O-])[C@@H](O)[C@H]1O
- H2O (WATER; mnx:WATER), H2O, charge 0, SMILES [H]O[H]

The same reaction in each source database:
- BiGG: ADP C10H12N5O10P2 [cytosol] + H+ [cytosol] + Phosphate [cytosol] + 1-Stearoylglycerophosphoethanolamine [extracellular] = ATP C10H12N5O13P3 [cytosol] + H2O H2O [cytosol] + 1-Stearoylglycerophosphoethanolamine [cytosol]
- VMH: Water [cytosol] + ATP [cytosol] + 1-Stearoylglycerophosphoethanolamine [cytosol] => h [cytosol] + ADP [cytosol] + hydrogenphosphate [cytosol] + 1-Stearoylglycerophosphoethanolamine [extracellular]

Names: Transport of 1-Stearoylglycerophosphoethanolamine

Source identifiers: BiGG PESTE_HSABCt, VMH PESTE_HSABCt
MetaNetX MNXR160533
